COL13A1
Organism: Homo sapiens
Protein name: Collagen alpha-1(XIII) chain

Ligands in cell-cell communication lists:
- HSPG2 (Basement membrane-specific heparan sulfate proteoglycan core protein): listed by Baccin 2019 (via LIANA), CellTalkDB, Cellinker (via LIANA), ConnectomeDB2025, EMBRACE (via LIANA), ICELLNET v2, LRdb, NicheNet v2, OmniPath ligrecextra, Ramilowski 2015, connectomeDB2020, iTALK; ECM interaction; secreted ligand; inferred from the human pair; literature supported; PMID 11956183, 16713569
- FN1 (Fibronectin): listed by Baccin 2019 (via LIANA), CellTalkDB, Cellinker (via LIANA), ConnectomeDB2025, EMBRACE (via LIANA), LRdb, NicheNet v2, OmniPath ligrecextra, Ramilowski 2015, connectomeDB2020, iTALK; secreted ligand; literature supported; PMID 11956183
- NID2 (Nidogen-2): listed by Baccin 2019 (via LIANA), CellTalkDB, Cellinker (via LIANA), ConnectomeDB2025, EMBRACE (via LIANA), LRdb, NicheNet v2, OmniPath ligrecextra, Ramilowski 2015, connectomeDB2020, iTALK; secreted ligand; literature supported; PMID 11956183
- NID1 (Nidogen-1): listed by Baccin 2019 (via LIANA), CellTalkDB, EMBRACE (via LIANA), LRdb, NicheNet v2, OmniPath ligrecextra, Ramilowski 2015, connectomeDB2020, iTALK; secreted ligand; literature supported; PMID 11956183